Pathway figure: String network of proteins (encoded by the differentially expressed genes (DEGs)) involved in signalling pathways
Paper: The Pituitary Transcriptional Response Related to Feed Conversion in Pigs. Katarzyna Piórkowska, et al. Genes (Basel). 2019 Sep;10(9):712. PMC6771146, F6
Text mining of the figure suggests these Homo sapiens genes: FRZB, TCF7L2, ERH, STK25, PRL, KIT, KITLG

Caption: The string network of proteins (encoded by the differentially expressed genes (DEGs)) involved in signalling pathways. They enriched (A) the Wnt signalling pathway in Złotnicka White pigs, (B) the negative regulation of the canonical Wnt signalling pathway in Puławska pigs, and (C) the positive regulation of the Notch signalling pathway in Złotnicka White pigs. The coloured orbs indicate DEGs, and the grey orbs are the backgrounds.
